Model Status (CellML model, repository ModelEngineering/ExplorerSB)

Publication: PMID 19414454

This CellML version of the model has been checked in COR and OpenCell. The units are consistent and the model runs to recreate the published results.
In the paper described here, Philip Stewart and colleagues present a details of their newly developed model for the human Purkinje cell including validation against experimental data. Ionic mechanisms underlying the heterogeneity between the Purkinje fibre and ventricular action potentials in humans and other species were analysed. The newly developed Purkinje fibre cell model adds a new member to the family of human cardiac cell models developed previously for the sino-atrial node, atrial and ventricular cells, which can be incorporated into an anatomical model of human heart with details of its electrophysiological heterogeneity and anatomical complexity.
The original paper reference is cited below:
Mathematical models of the electrical action potential of Purkinje fibre cells, Philip Stewart, Oleg V. Aslanidi, Denis Noble, Penelope J. Noble, Mark R. Boyett, and Henggui Zhang, 2009, Philosophical Transactions of the Royal Society, 367, 2225-2255. PubMed ID: 19414454

Component membrane
  values: V = -69.137 millivolt, R = 8.31447 joule per mole kelvin, T = 310 kelvin, F = 96.4853 coulomb per millimole, Cm = 185 picoF, V_c = 16404 micrometre3
  d(V)/dtime = (-1) / 1 * (i_K1 + i_to + i_sus + i_Kr + i_Ks + i_CaL + i_NaK + i_Na + i_b_Na + i_NaCa + i_b_Ca + i_p_K + i_p_Ca + i_f)
Component reversal_potentials
  values: P_kna = 0.03
  E_Na = R * T / F * ln(Na_o / Na_i)
  E_K = R * T / F * ln(K_o / K_i)
  E_Ks = R * T / F * ln((K_o + P_kna * Na_o) / (K_i + P_kna * Na_i))
  E_Ca = 0.5 * R * T / F * ln(Ca_o / Ca_i)
Component hyperpolarization_activated_current
  values: g_f_Na = 0.0145654 nanoS per picoF, g_f_K = 0.0234346 nanoS per picoF
  i_f_Na = y * g_f_Na * (V - E_Na)
  i_f_K = y * g_f_K * (V - E_K)
  i_f = i_f_Na + i_f_K
Component hyperpolarization_activated_current_y_gate
  values: y = 0.0457563
  y_inf = 1 / (1 + exp((V + 80.6) / 6.8))
  alpha_y = 1 * exp(-2.9 - 0.04 * V)
  beta_y = 1 * exp(3.6 + 0.11 * V)
  tau_y = 4000 / (alpha_y + beta_y)
  d(y)/dtime = (y_inf - y) / tau_y
Component inward_rectifier_potassium_current
  values: g_K1 = 0.065 nanoS per picoF
  xK1_inf = 1 / (1 + exp(0.1 * (V + 75.44)))
  i_K1 = g_K1 * xK1_inf * (V - 8 - E_K)
Component rapid_time_dependent_potassium_current
  values: g_Kr = 0.0918 nanoS per picoF
  i_Kr = g_Kr * sqrt(K_o / 5.4) * Xr1 * Xr2 * (V - E_K)
Component rapid_time_dependent_potassium_current_Xr1_gate
  values: Xr1 = 0.00550282
  xr1_inf = 1 / (1 + exp((-26 - V) / 7))
  alpha_xr1 = 450 / (1 + exp((-45 - V) / 10))
  beta_xr1 = 6 / (1 + exp((V + 30) / 11.5))
  tau_xr1 = 1 * alpha_xr1 * beta_xr1
  d(Xr1)/dtime = (xr1_inf - Xr1) / tau_xr1
Component rapid_time_dependent_potassium_current_Xr2_gate
  values: Xr2 = 0.313213
  xr2_inf = 1 / (1 + exp((V + 88) / 24))
  alpha_xr2 = 3 / (1 + exp((-60 - V) / 20))
  beta_xr2 = 1.12 / (1 + exp((V - 60) / 20))
  tau_xr2 = 1 * alpha_xr2 * beta_xr2
  d(Xr2)/dtime = (xr2_inf - Xr2) / tau_xr2
Component slow_time_dependent_potassium_current
  values: g_Ks = 0.2352 nanoS per picoF
  i_Ks = g_Ks * Xs^2 * (V - E_Ks)
Component slow_time_dependent_potassium_current_Xs_gate
  values: Xs = 0.00953709
  xs_inf = 1 / (1 + exp((-5 - V) / 14))
  alpha_xs = 1400 / sqrt(1 + exp((5 - V) / 6))
  beta_xs = 1 / (1 + exp((V - 35) / 15))
  tau_xs = 1 * alpha_xs * beta_xs + 80
  d(Xs)/dtime = (xs_inf - Xs) / tau_xs
Component fast_sodium_current
  values: g_Na = 130.574 nanoS per picoF
  i_Na = g_Na * m^3 * h * j * (V - E_Na)
Component fast_sodium_current_m_gate
  values: m = 0.0417392
  m_inf = 1 / (1 + exp((-56.86 - V) / 9.03))^2
  alpha_m = 1 / (1 + exp((-60 - V) / 5))
  beta_m = 0.1 / (1 + exp((V + 35) / 5)) + 0.1 / (1 + exp((V - 50) / 200))
  tau_m = 1 * alpha_m * beta_m
  d(m)/dtime = (m_inf - m) / tau_m
Component fast_sodium_current_h_gate
  values: h = 0.190679
  h_inf = 1 / (1 + exp((V + 71.55) / 7.43))^2
  alpha_h = {0.057 * exp((-(V + 80)) / 6.8) if V < -40; otherwise 0}
  beta_h = {2.7 * exp(0.079 * V) + 310000 * exp(0.3485 * V) if V < -40; otherwise 0.77 / (0.13 * (1 + exp((V + 10.66) / (-11.1))))}
  tau_h = 1 / (alpha_h + beta_h)
  d(h)/dtime = (h_inf - h) / tau_h
Component fast_sodium_current_j_gate
  values: j = 0.23822
  j_inf = 1 / (1 + exp((V + 71.55) / 7.43))^2
  alpha_j = {((-25428) * exp(0.2444 * V) - 6.948e-06 * exp((-0.04391) * V)) * (V + 37.78) / 1 / (1 + exp(0.311 * (V + 79.23))) if V < -40; otherwise 0}
  beta_j = {0.02424 * exp((-0.01052) * V) / (1 + exp((-0.1378) * (V + 40.14))) if V < -40; otherwise 0.6 * exp(0.057 * V) / (1 + exp((-0.1) * (V + 32)))}
  tau_j = 1 / (alpha_j + beta_j)
  d(j)/dtime = (j_inf - j) / tau_j
Component sodium_background_current
  values: g_bna = 0.00029 nanoS per picoF
  i_b_Na = g_bna * (V - E_Na)
Component L_type_Ca_current
  values: g_CaL = 0.0398 litre per farad second
  i_CaL = g_CaL * d * f * f2 * fCass * 4 * (V - 15) * F^2 / (R * T) * (0.25 * Ca_ss * exp(2 * (V - 15) * F / (R * T)) - Ca_o) / (exp(2 * (V - 15) * F / (R * T)) - 1)
Component L_type_Ca_current_d_gate
  values: d = 0.000287906
  d_inf = 1 / (1 + exp((-8 - V) / 7.5))
  alpha_d = 1.4 / (1 + exp((-35 - V) / 13)) + 0.25
  beta_d = 1.4 / (1 + exp((V + 5) / 5))
  gamma_d = 1 / (1 + exp((50 - V) / 20))
  tau_d = 1 * alpha_d * beta_d + gamma_d
  d(d)/dtime = (d_inf - d) / tau_d
Component L_type_Ca_current_f_gate
  values: f = 0.989329
  f_inf = 1 / (1 + exp((V + 20) / 7))
  tau_f = 1102.5 * exp((-(V + 27)^2) / 225) + 200 / (1 + exp((13 - V) / 10)) + 180 / (1 + exp((V + 30) / 10)) + 20
  d(f)/dtime = (f_inf - f) / tau_f
Component L_type_Ca_current_f2_gate
  values: f2 = 0.995475
  f2_inf = 0.67 / (1 + exp((V + 35) / 7)) + 0.33
  tau_f2 = 562 * exp((-(V + 27)^2) / 240) + 31 / (1 + exp((25 - V) / 10)) + 80 / (1 + exp((V + 30) / 10))
  d(f2)/dtime = (f2_inf - f2) / tau_f2
Component L_type_Ca_current_fCass_gate
  values: fCass = 0.999955
  fCass_inf = 0.6 / (1 + (Ca_ss / 0.05)^2) + 0.4
  tau_fCass = 80 / (1 + (Ca_ss / 0.05)^2) + 2
  d(fCass)/dtime = (fCass_inf - fCass) / tau_fCass
Component calcium_background_current
  values: g_bca = 0.000592 nanoS per picoF
  i_b_Ca = g_bca * (V - E_Ca)
Component transient_outward_current
  values: g_to = 0.08184 nanoS per picoF
  i_to = g_to * r * s * (V - E_K)
Component transient_outward_current_s_gate
  values: s = 0.963861
  s_inf = 1 / (1 + exp((V + 27) / 13))
  tau_s = 85 * exp((-(V + 25)^2) / 320) + 5 / (1 + exp((V - 40) / 5)) + 42
  d(s)/dtime = (s_inf - s) / tau_s
Component transient_outward_current_r_gate
  values: r = 0.00103618
  r_inf = 1 / (1 + exp((20 - V) / 13))
  tau_r = 10.45 * exp((-(V + 40)^2) / 1800) + 7.3
  d(r)/dtime = (r_inf - r) / tau_r
Component sustained_outward_current
  values: g_sus = 0.0227 nanoS per picoF
  i_sus = g_sus * a * (V - E_K)
  a = 1 / (1 + exp((5 - V) / 17))
Component sodium_potassium_pump_current
  values: P_NaK = 2.724 picoA per picoF, K_mk = 1 millimolar, K_mNa = 40 millimolar
  i_NaK = P_NaK * K_o / (K_o + K_mk) * Na_i / (Na_i + K_mNa) / (1 + 0.1245 * exp((-0.1) * V * F / (R * T)) + 0.0353 * exp((-V) * F / (R * T)))
Component sodium_calcium_exchanger_current
  values: K_NaCa = 1000 picoA per picoF, K_sat = 0.1, alpha = 2.5, gamma = 0.35, Km_Ca = 1.38 millimolar, Km_Nai = 87.5 millimolar
  i_NaCa = K_NaCa * (exp(gamma * V * F / (R * T)) * Na_i^3 * Ca_o - exp((gamma - 1) * V * F / (R * T)) * Na_o^3 * Ca_i * alpha) / ((Km_Nai^3 + Na_o^3) * (Km_Ca + Ca_o) * (1 + K_sat * exp((gamma - 1) * V * F / (R * T))))
Component calcium_pump_current
  values: g_pCa = 0.1238 picoA per picoF, K_pCa = 0.0005 millimolar
  i_p_Ca = g_pCa * Ca_i / (Ca_i + K_pCa)
Component potassium_pump_current
  values: g_pK = 0.0146 nanoS per picoF
  i_p_K = g_pK * (V - E_K) / (1 + exp((25 - V) / 5.98))
Component calcium_dynamics
  values: Ca_i = 0.000101878 millimolar, Ca_o = 2 millimolar, Ca_SR = 3.10837 millimolar, Ca_ss = 0.000446819 millimolar, R_prime = 0.99158, k1_prime = 0.15 per millimolar2 per millisecond, k2_prime = 0.045 per millimolar per millisecond, k3 = 0.06 per millisecond, k4 = 0.005 per millisecond, EC = 1.5 millimolar, max_sr = 2.5, min_sr = 1, V_rel = 0.102 per millisecond, V_xfer = 0.0038 per millisecond, K_up = 0.00025 millimolar, V_leak = 0.00036 per millisecond, Vmax_up = 0.006375 millimolar per millisecond, Buf_c = 0.2 millimolar, K_buf_c = 0.001 millimolar, Buf_sr = 10 millimolar, K_buf_sr = 0.3 millimolar, Buf_ss = 0.4 millimolar, K_buf_ss = 0.00025 millimolar, V_sr = 1094 micrometre3, V_ss = 54.68 micrometre3
  i_rel = V_rel * O * (Ca_SR - Ca_ss)
  i_up = Vmax_up / (1 + K_up^2 / Ca_i^2)
  i_leak = V_leak * (Ca_SR - Ca_i)
  i_xfer = V_xfer * (Ca_ss - Ca_i)
  O = k1 * Ca_ss^2 * R_prime / (k3 + k1 * Ca_ss^2)
  d(R_prime)/dtime = (-k2) * Ca_ss * R_prime + k4 * (1 - R_prime)
  k1 = k1_prime / kcasr
  k2 = k2_prime * kcasr
  kcasr = max_sr - (max_sr - min_sr) / (1 + (EC / Ca_SR)^2)
  Ca_i_bufc = 1 / (1 + Buf_c * K_buf_c / (Ca_i + K_buf_c)^2)
  Ca_sr_bufsr = 1 / (1 + Buf_sr * K_buf_sr / (Ca_SR + K_buf_sr)^2)
  Ca_ss_bufss = 1 / (1 + Buf_ss * K_buf_ss / (Ca_ss + K_buf_ss)^2)
  d(Ca_i)/dtime = Ca_i_bufc * ((i_leak - i_up) * V_sr / V_c + i_xfer - (i_b_Ca + i_p_Ca - 2 * i_NaCa) * Cm / (2 * V_c * F))
  d(Ca_SR)/dtime = Ca_sr_bufsr * (i_up - (i_rel + i_leak))
  d(Ca_ss)/dtime = Ca_ss_bufss * ((-i_CaL) * Cm / (2 * V_ss * F) + i_rel * V_sr / V_ss - i_xfer * V_c / V_ss)
Component sodium_dynamics
  values: Na_i = 8.8042 millimolar, Na_o = 140 millimolar
  d(Na_i)/dtime = (-(i_Na + i_b_Na + i_f_Na + 3 * i_NaK + 3 * i_NaCa)) / (V_c * F) * Cm
Component potassium_dynamics
  values: K_i = 136.782 millimolar, K_o = 5.4 millimolar
  d(K_i)/dtime = (-(i_K1 + i_to + i_f_K + i_sus + i_Kr + i_Ks + i_p_K - 2 * i_NaK)) / (V_c * F) * Cm